EC 4.1.2.21: 2-dehydro-3-deoxy-6-phosphogalactonate aldolase (BRENDA)
Reaction: 2-dehydro-3-deoxy-6-phospho-D-galactonate = pyruvate + D-glyceraldehyde 3-phosphate
Class: Lyases > Carbon-carbon lyases > Aldehyde-lyases
Synonyms: 6-Phospho-2-keto-3-deoxygalactonate aldolase, aldolase, phospho-2-keto-3-deoxygalactonate, 2-keto-3-deoxy-6-phosphogalactonic aldolase, Phospho-2-keto-3-deoxygalactonic aldolase, 2-keto-3-deoxygalactonate-6-phosphate aldolase, 2-oxo-3-deoxy-6-phosphogalactonate aldolase, KDPGal aldolase, 2-oxo-3-deoxygalactonate 6-phosphate aldolase, 6-phospho-2-dehydro-3-deoxygalactonate aldolase, 2-dehydro-3-deoxyphosphogalactonate aldolase, 2-keto-3-deoxy-6-phosphogalactonate aldolase, DgoA, 2-dehydro-3-deoxy-6-phosphogalactonate aldolase, KDPGal
BRENDA pathways: degradation of sugar acids
KEGG pathways: Galactose metabolism
MetaCyc pathways: D-galactonate degradation; L-glucose degradation

Protein:
- Pelomonas saccharophila, Escherichia coli K10, Salmonella enterica subsp. enterica serovar Typhimurium, Mycobacterium butyricum, Mycobacterium jucho, Mycobacterium sp., Mycobacterium sp. 279, Mycobacterium sp. 607, Burkholderia cepacia, Burkholderia cepacia 249-27, Escherichia coli, Saccharolobus solfataricus [Wood 1972, Meloche 1975a, Shuster 1966, Meloche 1975b, Deacon 1977, Szumilo 1981, Szumilo 1983, Henderson 1998, Ran 2007, Pauluhn 2008]
- ATCC 15946; Pelomonas saccharophila [Meloche 1982]
- Crookes strain, galactonate mutant; Escherichia coli [Deacon 1977]
- creation of a shikimate pathway variant. With evolved KDPGal aldolase, the first reaction in the shikimate pathway can consume the pyruvate byproduct instead of competing for phosphoenolpyruvate substrate required by the carbohydrate phosphotransferase-mediated glucose transport; Escherichia coli [Ran 2004]
- strain L5-30, and mutant strain UR23 lacking the enzyme; Sinorhizobium meliloti [Arias 1986]
- wild-type strain CB13; Caulobacter vibrioides [Kurn 1978]
- dgoA (Q6BF16); Escherichia coli [Bisterfeld 2016]

Natural substrates and products:
- 2-dehydro-3-deoxy-6-phospho-D-gluconate <=> pyruvate + D-glyceraldehyde 3-phosphate; Saccharolobus solfataricus [Pauluhn 2008]
- 2-dehydro-3-deoxy-D-galactonate -> pyruvate + D-glyceraldehyde; Saccharolobus solfataricus [Pauluhn 2008]
- 2-dehydro-3-deoxy-D-galactonate 6-phosphate -> ? (enzyme of the D-galactonate catabolism); Pelomonas saccharophila, Salmonella enterica subsp. enterica serovar Typhimurium, Escherichia coli, Salmonella enterica subsp. enterica serovar Typhimurium LT-12, Escherichia coli K10, Caulobacter vibrioides, Mycobacterium sp., Mycobacterium jucho, Mycobacterium butyricum, Mycobacterium sp. 607, Mycobacterium sp. 279 [Shuster 1966, Deacon 1977, Kurn 1978, Szumilo 1981]
- 2-dehydro-3-deoxy-D-galactonate 6-phosphate -> ? (enzyme of the De Ley Doudoroff pathway); Sinorhizobium meliloti, Sinorhizobium meliloti UR23, Sinorhizobium meliloti L5-30 [Arias 1986]
- 2-dehydro-3-deoxy-D-galactonate 6-phosphate -> ? (inducible enzyme); Pelomonas saccharophila, Caulobacter vibrioides, Mycobacterium sp., Mycobacterium jucho, Mycobacterium butyricum, Mycobacterium sp. 607, Mycobacterium sp. 279 [Shuster 1966, Kurn 1978, Szumilo 1981]
- 2-dehydro-3-deoxy-D-gluconate <=> pyruvate + D-glyceraldehyde; Saccharolobus solfataricus [Pauluhn 2008]
- 2-keto-3-deoxy-6-phosphogalactonate -> ?; Saccharolobus solfataricus [Pauluhn 2008]
- pyruvate + D-glyceraldehyde 3-phosphate -> 2-dehydro-3-deoxy-6-phospho-D-galactonate; Escherichia coli [Bisterfeld 2016]

Substrates and products:
- 2-dehydro-3-deoxy-D-galactonate 6-phosphate -> pyruvate + D-glyceraldehyde 3-phosphate; Pelomonas saccharophila, Salmonella enterica subsp. enterica serovar Typhimurium, Escherichia coli, Salmonella enterica subsp. enterica serovar Typhimurium LT-12, Escherichia coli K10, Caulobacter vibrioides, Mycobacterium sp., Mycobacterium jucho, Mycobacterium butyricum, Mycobacterium sp. 607, Mycobacterium sp. 279, Sinorhizobium meliloti, Sinorhizobium meliloti UR23, Sinorhizobium meliloti L5-30, Burkholderia cepacia, Burkholderia cepacia 249-27 [Wood 1972, Meloche 1975a, Shuster 1966, Meloche 1975b, Deacon 1977, Kurn 1978, Szumilo 1981, Meloche 1982, Szumilo 1983, Arias 1986, Henderson 1998, Ran 2007]
- pyruvate + D-erythrose 4-phosphate -> ?; Escherichia coli [Ran 2004]
- pyruvate + D-erythrose 4-phosphate <=> 3-deoxy-D-arabino-heptulosonic acid 7-phosphate; Escherichia coli [Ran 2007]
- pyruvate + D-glyceraldehyde 3-phosphate -> 2-dehydro-3-deoxy-D-galactonate 6-phosphate; Pelomonas saccharophila [Meloche 1975a]

Inhibitors (-):
- Bromopyruvate (3(R,S)-[3-3H2]bromopyruvate is asymetrically detritiated by the enzyme yielding 3(S)-[3-3H,H]bromopyruvate concomitant with inactivation); Pelomonas saccharophila [Meloche 1975b]
- PCMB (0.5 mM, 25% inhibition); Mycobacterium sp. [Szumilo 1983]

KM:
- 0.05 mM for 2-dehydro-3-deoxy-D-galactonate 6-phosphate (about); Pelomonas saccharophila [Meloche 1982]
- 0.12 mM for D-erythrose 4-phosphate (mutant enzyme F33I/D58N/Q72H/A75V/V85A/V154F, in MOPS buffer (50 mM, pH 7.5), 0.050 mM CoCl2, 0.010 mM NAD+, D-erythrose 4-phosphate, 2 mM pyruvate, 1 unit of 3-dehydroquinate synthase, 1 unit of 3-dehydroquinate dehydratase, at 25°C); Escherichia coli [Ran 2007]
- 0.3 mM for 2-dehydro-3-deoxy-D-galactonate 6-phosphate; Pelomonas saccharophila [Shuster 1966]
- 0.5 mM for 2-dehydro-3-deoxy-D-galactonate 6-phosphate; Pelomonas saccharophila [Shuster 1966]
- 0.57 mM for D-erythrose 4-phosphate (wild type enzyme, in MOPS buffer (50 mM, pH 7.5), 0.050 mM CoCl2, 0.010 mM NAD+, D-erythrose 4-phosphate, 2 mM pyruvate, 1 unit of 3-dehydroquinate synthase, 1 unit of 3-dehydroquinate dehydratase, at 25°C); Escherichia coli [Ran 2007]

kcat:
- 0.94 s-1 for D-erythrose 4-phosphate (wild type enzyme, in MOPS buffer (50 mM, pH 7.5), 0.050 mM CoCl2, 0.010 mM NAD+, D-erythrose 4-phosphate, 2 mM pyruvate, 1 unit of 3-dehydroquinate synthase, 1 unit of 3-dehydroquinate dehydratase, at 25°C); Escherichia coli [Ran 2007]
- 2.5 s-1 for D-erythrose 4-phosphate (mutant enzyme F33I/D58N/Q72H/A75V/V85A/V154F, in MOPS buffer (50 mM, pH 7.5), 0.050 mM CoCl2, 0.010 mM NAD+, D-erythrose 4-phosphate, 2 mM pyruvate, 1 unit of 3-dehydroquinate synthase, 1 unit of 3-dehydroquinate dehydratase, at 25°C); Escherichia coli [Ran 2007]

Specific activity:
- 132 µmol/min/mg; Pelomonas saccharophila [Shuster 1966]

Source tissue:
- culture condition:galactonate-grown cell; Pelomonas saccharophila [Meloche 1975a, Shuster 1966, Meloche 1982]
- culture condition:galactose-grown cell; Pelomonas saccharophila [Meloche 1975a, Meloche 1982]
- culture condition:galactose-grown cell (present only in cells grown on galactose or galactose derivatives); Pelomonas saccharophila [Shuster 1966]

Variants:
- mutant NR8.276-2 exhibits a 60fold improvement in the ratio kcat/KM relative to that of the wild type enzyme; Escherichia coli [Ran 2007]
- F33I/D58N/Q72H/A75V/V85A/V154F (higher activity compared to the wild type enzyme); Escherichia coli [Ran 2007]
- V154T (the mutant shows reduced activity compared to the wild type enzyme); Escherichia coli [Bisterfeld 2016]

Molecular weight:
- 105000 Da (gel filtration); Mycobacterium sp. [Szumilo 1983]

pH optimum:
- 7.5; Burkholderia cepacia [Henderson 1998]
- 7.5-7.8; Mycobacterium sp. [Szumilo 1983]
- 7.8 (Tris buffer or phosphate buffer); Pelomonas saccharophila [Shuster 1966]

pH range:
- 6.3-9 (pH 6.3: about 75% of maximal activity, pH 9.0: about 30% of maximal activity); Mycobacterium sp. [Szumilo 1983]
- 6.5-9.5 (more than 50% of maximal activity at pH 6.5 and at pH 9.5); Burkholderia cepacia [Henderson 1998]

Thermal stability:
- 55 °C (1 min, stable up to); Mycobacterium sp. [Szumilo 1983]
- 60 °C (1 min, about 10% loss of activity); Mycobacterium sp. [Szumilo 1983]
- 65 °C (1 min, about 80% loss of activity); Mycobacterium sp. [Szumilo 1983]
- 70 °C (1 min, complete loss of activity); Mycobacterium sp. [Szumilo 1983]

Stability:
- stable during isolation and lyophilization; Burkholderia cepacia [Henderson 1998]

Storage:
- -78°C, stable for at least months; Burkholderia cepacia [Henderson 1998]
- activity of frozen preparations declines about 20% in 2 weeks; Pelomonas saccharophila [Shuster 1966]

Cloning:
- expressed in Escherichia coli BL21(DE3) cells; Escherichia coli [Bisterfeld 2016]
- expressed in Escherichia coli strain NR7; Escherichia coli [Ran 2007]
- using the pET expression system; Saccharolobus solfataricus [Pauluhn 2008]

Purification:
- glutathione-Sepharose 4B resin column chromatography; Escherichia coli [Ran 2007]
- Ni-NTA column chromatography; Escherichia coli [Bisterfeld 2016]

Application:
- synthesis (the enzyme can stereospecifically catalyze aldol addition with unnatural electrophilic substrates at rates practical for preparative scale organic synthesis); Burkholderia cepacia [Henderson 1998]

Names used:
- 2-dehydro-3-deoxy-6-phosphogalactonate aldolase; Saccharolobus solfataricus [Pauluhn 2008]
- 2-keto-3-deoxy-6-phosphogalactonate aldolase; Escherichia coli [Ran 2007, Bisterfeld 2016]
- DgoA; Escherichia coli [Ran 2007]
- KDPGal; Escherichia coli [Bisterfeld 2016]
- KDPGal aldolase; Escherichia coli [Ran 2004, Ran 2007]

References:
[Wood 1972] Wood, W.A. 2-Keto-3-deoxy-6-phosphogluconic and related aldolases (1972), The Enzymes, 3rd Ed. (Boyer, P. D. , ed. ), 7, 281-302.
[Meloche 1975a] Meloche, H.P.; Monti, C.T. The stereochemistry, at carbon 3 of pyruvate lyase condensation products. 2-Keto-3-deoxygluconate-6-phosphate and 2-keto-3-deoxygalactonate-6-phosphate aldolase of Pseudomonas saccharophila (1975), J. Biol. Chem., 250, 6875-6879.
[Shuster 1966] Shuster, C.W. 2-Keto-3-deoxy-6-phosphogalactonic acid aldolase (1966), Methods Enzymol., 9, 524-529.
[Meloche 1975b] Meloche, H.P.; Monti, C.T. Bromopyruvate inactivation of 2-keto-3-deoxy-6-phosphogalactonate aldolase of Pseudomonas saccharophila. Kinetics and stereochemistry (1975), Biochemistry, 14, 3682-3687.
[Deacon 1977] Deacon, J.; Cooper, R.A. D-Galactonate utilisation by enteric bacteria. The catabolic pathway in Escherichia coli (1977), FEBS Lett., 77, 201-205.
[Kurn 1978] Kurn, N.; Contreras, I.; Shapiro, L. Galactose catabolism in Caulobacter crescentus (1978), J. Bacteriol., 135, 517-520.
[Szumilo 1981] Szumilo, T. Pathway for D-galactonate catabolism in nonpathogenic mycobacteria (1981), J. Bacteriol., 148, 368-370.
[Meloche 1982] Meloche, H.P.; O'Conell, E.L. 2-Keto-3-deoxy-galactonate-6-phosphate aldolase from Pseudomonas saccharophila (1982), Methods Enzymol., 90, 263-269.
[Szumilo 1983] Szumilo, T. Separation and some properties of D-galactonate pathway enzymes from Mycobacterium sp. 607 (1983), Acta Microbiol. Pol., 32, 47-52.
[Arias 1986] Arias, A.; Cervenansky, C. Galactose metabolism in Rhizobium meliloti L5-30 (1986), J. Bacteriol., 167, 1092-1094.
[Henderson 1998] Henderson, D.P.; Cotterill, I.C.; Shelton, M.C.; Toone, E.J. 2-Keto-3-deoxy-6-phosphogalactonate aldolase as a catalyst for stereocontrolled carbon-carbon bond formation (1998), J. Org. Chem., 63, 906-907.
[Ran 2004] Ran, N.; Draths, K.M.; Frost, J.W. Creation of a shikimate pathway variant (2004), J. Am. Chem. Soc., 126, 6856-6857.
[Ran 2007] Ran, N.; Frost, J.W. Directed evolution of 2-keto-3-deoxy-6-phosphogalactonate aldolase to replace 3-deoxy-D-arabino-heptulosonic acid 7-phosphate synthase (2007), J. Am. Chem. Soc., 129, 6130-6139.
[Pauluhn 2008] Pauluhn, A.; Ahmed, H.; Lorentzen, E.; Buchinger, S.; Schomburg, D.; Siebers, B.; Pohl, E. Crystal structure and stereochemical studies of KD(P)G aldolase from Thermoproteus tenax (2008), Proteins, 72, 35-43.
[Bisterfeld 2016] Bisterfeld, C.; Classen, T.; Kueberl, I.; Henssen, B.; Metz, A.; Gohlke, H.; Pietruszka, J. Redesigning aldolase stereoselectivity by homologous grafting (2016), PLoS ONE, 11, e0156525 .